Therapeutic Approach of Melatonin against Omicron and Some Other Variants of SARS-CoV-2
Potential Therapeutic Approach of Melatonin against Omicron and Some Other Variants of SARS-CoV-2. Rahima Begum, et al. Molecules. 2022 Oct;27(20):6934. PMC9609612, F12

Anti-fibrosis effects of melatonin through the Hippo/YAP signaling pathway.

Text mining of the figure suggests these Homo sapiens genes: LATS1, LATS2, YAP1
Text mining of the figure suggests these Mus musculus genes: Mt2, Mt1, Lats1, Lats2, Yap1
